Hs3st3b1 (MGI:MGI:1333853)
Organism: Mus musculus
Type: Gene Ontology causal activity model

Annotated activities:
- Hs3st3b1 has [heparan sulfate]-glucosamine 3-sulfotransferase activity [direct assay: PMID 10520990]
- Hs3st3b1 acts causally upstream of or within protein sulfation [direct assay: PMID 10520990]
Other statements:
- Hs3st3b1 (located in plasma membrane) [direct assay: PMID 10520990]